EC 3.4.24.23: matrilysin (BRENDA) (part 10 of 10)

Protein in Gallus gallus: RCJMB04_1g18 (Q5ZMQ8) [Lesniak-Walentyn 2016]
Metals and ions in Gallus gallus: Zn2+ (metalloproteinase) [Lesniak-Walentyn 2016]
Function in Gallus gallus: physiological function (potential role of the MMP system in avian oviduct development, avian reproductive system differs from that of mammals. The gelatinases, stromelysins and matrilysins, all belonging to the MMP family, are capable of degrading major constituents of basement membranes, including type IV collagen, laminin and fibronectin. Gelatinolytic activity of MMPs in the chicken oviduct during maturation, overview) [Lesniak-Walentyn 2016]
Localisation in Gallus gallus: extracellular [Lesniak-Walentyn 2016]; enzyme localization and comparison to other MMPs, immunohistochemic analysis [Lesniak-Walentyn 2016]
Source tissue in Gallus gallus: quantitative enzyme tissue expression analysis in the chicken oviduct during maturation. The MMP-7 mRNA expression is significantly higher on plastic than that on a gel substrate [Lesniak-Walentyn 2016]; oviduct (infundibulum, magnum, isthmus, and shell gland. Developmental changes, overview) [Lesniak-Walentyn 2016]
Cloning in Gallus gallus: gene MMP7, quantitative RT-PCR enzyme expression analysis [Lesniak-Walentyn 2016]
Names used in Gallus gallus: MMP-7 [Lesniak-Walentyn 2016]

Protein in Oryctolagus cuniculus: studied in [Gogly 2009]
Inhibitors (-) in Oryctolagus cuniculus: TIMP-1 (from gingival and dermal fibroblasts forms complexes with MMP-7 and inhibits its expression and activity) [Gogly 2009]
Expression in Oryctolagus cuniculus: down-regulated (TIMP-1 from gingival and dermal fibroblasts forms complexes with MMP-7 and inhibits its expression and activity. TGF-1beta mediates the secretion of MMP-7, but TGF-1beta inhibits MMP-7 expression. The MMP-7 gene has three TGF-beta1 inhibitory element, TIE, sites) [Gogly 2009]
Localisation in Oryctolagus cuniculus: extracellular (MMP-7 is secreted from fibroblasts) [Gogly 2009]; TGF-1beta mediates the secretion of MMP-7, but TGF-1beta inhibits MMP-7 expression. The MMP-7 gene has three TGF-beta1 inhibitory element, TIE, sites [Gogly 2009]
Source tissue in Oryctolagus cuniculus: fibroblast (aortic and adventitial) [Gogly 2009]; no MMP-7 in gingival fibroblasts isolated and cultured from gingiva. Coculture of aorta fiboblasts with fibroblasts from gingiva lead to inhibition of the secreted MMP-7 and reduction of its level at least in part due to the formation of MMP-7/TIMP-1 complexes, after 21 days MMP-7 is completely inhibited, the effect is less with dermal fibroblasts, overview. siRNA TGF-beta1 inhibits the inhibition efficiency of GF on MMP-7 [Gogly 2009]
Names used in Oryctolagus cuniculus: MMP-7 [Gogly 2009]

Protein in Mus musculus C57BL/6: Mmp7 (Q10738) (C57BL/6 mice) [Lynch 2007, Pal 2006, Swee 2008]; C57BL/6 mice [Manicone 2009, Ogden 2010]; Mmp7 (Q10738) [Rims 2014]
Natural substrates and products in Mus musculus C57BL/6: matrix metalloproteinase 7 mediates mammary epithelial cell tumorigenesis through the ErbB4 receptor, it upregulates ErbB4 receptor expression, mediates ErbB4 localization in cytoplasm and nucleus, solubilizes the ErbB4 receptor cognate ligand heaprin-bound epidermal growth factor, and mediates the proteolytic processing of ErbB4, overview, MMP-7 shows in vitro and in vivo proliferative activity [Lynch 2007]; MMP-7 plays a role in innate immunity and participates in the control of the pathogen Chlamydia trachomatis during the early stages of the infection [Pal 2006]; MMP7 is induced upon mucosal injury in several tissues, e.g. in colon mucosa, which can be lethal to mice, enzyme-deficient mice show a much lower mortality rate compared to wild-type mice, overview [Swee 2008]; MMP-7 cleaves E-cadherin from lung epithelium [Manicone 2009]

Protein in Mus musculus C57/BL6J: Mmp7 (Q10738) (C57BL/6J mice) [Sawey 2007]; C57BL/6J mice [Williams 2010]
Natural substrates and products in Mus musculus C57/BL6J: Notch-1 + H2O -> ? (MMP-7 interacts with the Notch pathway and is required for Notch activation, which leads to dedifferentiation of acinar cells to the nestin-positive transitional cell and further into duct-like epithelia. Besides being necessary for acinar transdifferentiation, it MMP-7 activity is sufficient to induce the process, overview) [Sawey 2007]; N-cadherin + H2O -> ? (recombinant active MMP-7 increases the amount of N-cadherin fragment by 82% and augments apoptosis by 53%) [Williams 2010]
Substrates and products in Mus musculus C57/BL6J: Notch-1 + H2O -> ? [Sawey 2007]; MMP-7 assay using DQ-gelatin fluorescent substrate [Williams 2010]; N-cadherin + H2O -> ? [Williams 2010]

Protein in Ovis aries: Chinese black-boned sheep and Chinese common sheep [Yonggang 2009]
Source tissue in Ovis aries: skeletal muscle [Yonggang 2009]; uterus [Yonggang 2009]
Cloning in Ovis aries: MMP7 gene, DNA and amino acid sequence determination and analysis, genotyping, sequence comparison and phylogenetic analysis, overview [Yonggang 2009]
Names used in Ovis aries: matrix metallopeptidase 7 [Yonggang 2009]; MMP7 [Yonggang 2009]

Protein in Gallus gallus Hy-Line Brown: RCJMB04_1g18 (Q5ZMQ8) [Lesniak-Walentyn 2016]

References:
[Lynch 2007] Lynch, C.C.; Vargo-Gogola, T.; Martin, M.D.; Fingleton, B.; Crawford, H.C.; Matrisian, L.M. Matrix metalloproteinase 7 mediates mammary epithelial cell tumorigenesis through the ErbB4 receptor (2007), Cancer Res., 67, 6760-6767.
[Pal 2006] Pal, S.; Schmidt, A.P.; Peterson, E.M.; Wilson, C.L.; de la Maza, L.M. Role of matrix metalloproteinase-7 in the modulation of a Chlamydia trachomatis infection (2006), Immunology, 117, 213-219.
[Swee 2008] Swee, M.; Wilson, C.L.; Wang, Y.; McGuire, J.K.; Parks, W.C. Matrix metalloproteinase-7 (matrilysin) controls neutrophil egress by generating chemokine gradients (2008), J. Leukoc. Biol., 83, 1404-1412.
[Sawey 2007] Sawey, E.T.; Johnson, J.A.; Crawford, H.C. Matrix metalloproteinase 7 controls pancreatic acinar cell transdifferentiation by activating the Notch signaling pathway (2007), Proc. Natl. Acad. Sci. USA, 104, 19327-19332.
[Manicone 2009] Manicone, A.M.; Huizar, I.; McGuire, J.K. Matrilysin (matrix metalloproteinase-7) regulates anti-inflammatory and antifibrotic pulmonary dendritic cells that express CD103 (alphaEbeta7-integrin) (2009), Am. J. Pathol., 175, 2319-2331.
[Ogden 2010] Ogden, S.R.; Noto, J.M.; Allen, S.S.; Patel, D.A.; Romero-Gallo, J.; Washington, M.K.; Fingleton, B.; Israel, D.A.; Lewis, N.D.; Wilson, K.T.; Chaturvedi, R.; Zhao, Z.; Shyr, Y.; Peek, R.M. Matrix metalloproteinase-7 and premalignant host responses in Helicobacter pylori-infected mice (2010), Cancer Res., 70, 30-35.
[Williams 2010] Williams, H.; Johnson, J.L.; Jackson, C.L.; White, S.J.; George, S.J. MMP-7 mediates cleavage of N-cadherin and promotes smooth muscle cell apoptosis (2010), Cardiovasc. Res., 87, 137-146.
[Yonggang 2009] Yonggang, L.; Shizheng, G. A novel sheep gene, MMP7, differentially expressed in muscles from black-boned sheep and local common sheep (2009), J. Appl. Genet., 50, 253-256.
[Gogly 2009] Gogly, B.; Fournier, B.; Couty, L.; Naveau, A.; Brasselet, C.; Durand, E.; Coulomb, B.; Lafont, A. Gingival fibroblast inhibits MMP-7: evaluation in an ex vivo aorta model (2009), J. Mol. Cell. Cardiol., 47, 296-303.
[Rims 2014] Rims, C.; McGuire, J. Matrilysin (MMP-7) catalytic activity regulates beta-catenin localization and signaling activation in lung epithelial cells (2014), Exp. Lung Res., 40, 126-136.
[Lesniak-Walentyn 2016] Lesniak-Walentyn, A.; Hrabia, A. Expression and localization of matrix metalloproteinases (MMP-2, -7, -9) and their tissue inhibitors (TIMP-2, -3) in the chicken oviduct during maturation (2016), Cell Tissue Res., 364, 185-197 .